Lipid IV(A) biosynthesis in Leptospira interrogans serogroup Icterohaemorrhagiae serovar Lai (strain 56601)

Class: Glycolipid biosynthesis

Sub-pathway: lipid IV(A) from (3R)-3-hydroxytetradecanoyl-[acyl-carrier-protein] and UDP-N-acetyl-alpha-D-glucosamine
Step 2 of 6: UDP-3-O-acyl-N-acetylglucosamine deacetylase, gene lpxC (LA_2306), UniProt Q8F3U4, EC 3.5.1.108
  a UDP-3-O-[(3R)-3-hydroxyacyl]-N-acetyl-alpha-D-glucosamine + H2O = a UDP-3-O-[(3R)-3-hydroxyacyl]-alpha-D-glucosamine + acetate [RHEA:67816]
  Cofactors: Zn(2+)
  Evidence for the pathway: by sequence model
